Organism: Homo sapiens

Receptors in cell-cell communication lists:
1. ADORA1 (Adenosine receptor A1): listed by MetaLinksDB; metabolite binding; score 214

Ligand: 5'-Deoxyadenosine